Reaction catalysed:
- a quinone + formate + H(+) = a quinol + CO2
Rhea reactions: a menaquinone + formate + H(+) = a menaquinol + CO2 (RHEA:29063); menaquinone-8 + formate + H(+) = menaquinol-8 + CO2 (RHEA:29067); a ubiquinone + formate + H(+) = a ubiquinol + CO2 (RHEA:29071); a quinone + formate + H(+) = a quinol + CO2 (RHEA:48592)
Cofactors recorded on its proteins: Mo-bis(molybdopterin guanine dinucleotide) (1), [4Fe-4S] cluster (1)

Swiss-Prot proteins (1 in 1 organisms):
- Escherichia coli (strain K12): fdnG (P24183)

This is EC 1.17.5.3, formate dehydrogenase-N.
Other names: formate dehydrogenase N; nitrate inducible formate dehydrogenase
Class: Oxidoreductases (EC 1.-.-.-) > Acting on CH or CH2 groups (EC 1.17.-.-) > With a quinone or similar compound as acceptor (EC 1.17.5.-)
Comments:
- Formate dehydrogenase-N oxidizes formate in the periplasm, transferring electrons via the menaquinone pool in the cytoplasmic membrane to a dissimilatory nitrate reductase (EC 1.7.5.1), which transfers electrons to nitrate in the cytoplasm.
- The system generates proton motive force under anaerobic conditions.
- Formerly EC 1.1.5.6.
